# STAP2
Type: protein
Organism: Homo sapiens
Identifier: Q9UGK3
Protein name: Signal-transducing adaptor protein 2

Curated causal relations that act on it:
- JAK2 (Tyrosine-protein kinase JAK2) up-regulates the activity of STAP2 by phosphorylation at Tyr250 (PFLLDEDyEKVLGYV), Tyr310 (LPNQEENyVTPIGDG).
  Evidence (PMID 12540842; HEK-293 cell): To examine this possibility, STAP-2 was co-transfected with constitutively active tyrosine kinases in HEK-293 cells. STAP-2 was strongly phosphorylated by various tyrosine kinases, including v-Src (Fig.2 A-a), a JAK2 tyrosine kinase  On the other hand, the phosphorylation levels of Y22F, Y310F, and Y322F by GST-JH1 were reduced to 80–60% of the levels of wild-type STAP-2, which suggests that these three are potential phosphorylation sites by activated JAK2.
- PTK6 (Protein-tyrosine kinase 6) up-regulates the activity of STAP2 by phosphorylation at Tyr250 (PFLLDEDyEKVLGYV).
  Evidence (PMID 19393627; Homo sapiens): Our previous studies revealed that STAP-2 binds to signal transducer and activator of transcription 3 (STAT3) and STAT5, and regulates the signaling pathways downstream of them. In the present study, we identified tyrosine-250 (Tyr250) in STAP-2 as a major site of phosphorylation by Brk, using a series of STAP-2 YF mutants and anti-phospho-STAP-2 Tyr250 antibody. Furthermore, overexpression of the STAP-2 Y250F mutant protein affected Brk-mediated STAT3 activation.
- PTK6 (Protein-tyrosine kinase 6) up-regulates STAP2 by phosphorylation.
  Evidence (PMID 10980601; Homo sapiens, breast cancer cell): The phosphorylation of and association with bks by brk was also dependent on the sh2-like domain present within bks.bks is a substrate for the kinase activity of brk and has the characteristics of an adaptor protein.
- SRC (Proto-oncogene tyrosine-protein kinase Src) up-regulates the activity of STAP2 by phosphorylation at Tyr22 (GVLPSHYyESFLEKK), Tyr322 (GDGPAVDyENQDVAS).
  Evidence (PMID 12540842; Homo sapiens): To examine this possibility, STAP-2 was co-transfected with constitutively active tyrosine kinases in HEK-293 cells. STAP-2 was strongly phosphorylated by various tyrosine kinases, including v-Src (Fig.2 A-a), a JAK2 tyrosine kinase Tyr-22 and Tyr-322 are the major tyrosine phosphorylation sites by v-Src.